Galp-alpha-octyl (cpd25952) in ModelSEED biochemistry

formula C14H28O6, charge 0, mass 292.0; SMILES CCCCCCCCO[C@H]1O[C@H](CO)[C@H](O)[C@H](O)[C@H]1O; InChIKey HEGSGKPQLMEBJL-HTOAHKCRSA-N

Synonyms: octyl alpha-D-galactopyranoside

MetaCyc CPD0-1051

Formed in:
- H2O [inside] + ATP [inside] + Galp-alpha-octyl [inside] => ADP [inside] + Phosphate [inside] + H+ [inside] + Galp-alpha-octyl [outside] (rxn18685, EC 3.6.3.39)
- Galp-alpha-octyl [outside] <=> Galp-alpha-octyl [inside] (rxn29451)
- H+ [outside] + Galp-alpha-octyl [outside] <=> H+ [inside] + Galp-alpha-octyl [inside] (rxn29621)
- H2O [inside] + ATP [inside] + Galp-alpha-octyl [outside] => ADP [inside] + Phosphate [inside] + H+ [inside] + Galp-alpha-octyl [inside] (rxn29764)
- H+ [inside] + Galp-alpha-octyl [outside] <=> H+ [outside] + Galp-alpha-octyl [inside] (rxn29843)